L-fucono-1,4-lactone (cpd31709) in ModelSEED biochemistry

formula C6H10O5, charge 0, mass 162.142; SMILES C[C@@H](O)[C@H]1OC(=O)[C@@H](O)[C@@H]1O; InChIKey VASLEPDZAKCNJX-MGCNEYSASA-N

MetaCyc CPD-17154

Formed in:
- L-Fucono-1,5-lactone <=> L-fucono-1,4-lactone (rxn60164)
Consumed in:
- H2O + L-fucono-1,4-lactone => H+ + L-Fuconate (rxn57211)